Pathway figure: Simplified carotenoid biosynthetic pathway in plants ()
Paper: Natural Genetic Variation in Lycopene Epsilon Cyclase Tapped for Maize Biofortification. Carlos E. Harjes, et al. Science. ;319(5861):330-333. PMC2933658, F1
Candidate Homo sapiens genes, from OCR of the figure and alias matching: UBR5, SLC26A4

Caption: Simplified carotenoid biosynthetic pathway in plants (). Enzymatic reactions are represented by arrows, dashed lines represent multiple enzymatic steps. Substrates in red were evaluated in this study. Compounds: GGPP, geranylgeranyl diphosphate; ABA, abscisic acid. Enzymes: PSY, phytoene synthase; PDS, phytoene desaturase; Z-ISO, 15-cis zetacarotene isomerase; ZDS, zetacarotene desaturase; CRTISO, carotene isomerase; HYD, carotene hydroxylase enzymes, which include ε- and β-ring hydroxylases.
